Pathway: L-cysteine biosynthesis
Organism: Oryza sativa subsp. japonica (Rice)

Class: Amino-acid biosynthesis

Sub-pathway: L-cysteine from L-serine
Step 1 of 2: Probable serine acetyltransferase 1, gene SAT1 (Os01g0720700), UniProt Q8W0E4, EC 2.3.1.30
  L-serine + acetyl-CoA = O-acetyl-L-serine + CoA [RHEA:24560]
Step 1 of 2: Probable serine acetyltransferase 2, gene SAT2 (Os03g0133900), UniProt Q10S58, EC 2.3.1.30
  L-serine + acetyl-CoA = O-acetyl-L-serine + CoA [RHEA:24560]
Step 1 of 2: Probable serine acetyltransferase 3, gene SAT3 (Os03g0185000), UniProt Q0DUI1, EC 2.3.1.30
  L-serine + acetyl-CoA = O-acetyl-L-serine + CoA [RHEA:24560]
Step 1 of 2: Probable serine acetyltransferase 4, gene SAT4 (Os03g0196600), UniProt Q10QH1, EC 2.3.1.30
  L-serine + acetyl-CoA = O-acetyl-L-serine + CoA [RHEA:24560]
Step 1 of 2: Probable serine acetyltransferase 5, gene SAT5 (Os05g0533500), UniProt Q0DGG8, EC 2.3.1.30
  L-serine + acetyl-CoA = O-acetyl-L-serine + CoA [RHEA:24560]
Step 2 of 2: Cysteine synthase, gene RCS1 (Os12g0625000), UniProt Q9XEA6, EC 2.5.1.47
  O-acetyl-L-serine + hydrogen sulfide = L-cysteine + acetate [RHEA:14829]
  Cofactors: pyridoxal 5'-phosphate
  Location: Cytoplasm
Step 2 of 2: Cysteine synthase, gene RCS3 (Os03g0747800), UniProt Q9XEA8, EC 2.5.1.47
  O-acetyl-L-serine + hydrogen sulfide = L-cysteine + acetate [RHEA:14829]
  Cofactors: pyridoxal 5'-phosphate
  Location: Cytoplasm
